phycoerythrin-associated linker protein
KEGG ortholog K05381
Symbol: cpeR

Pathways
  Photosynthesis - antenna proteins (map00196)
  Metabolic pathways (map01100)

Functional classification
  KEGG Orthology (KO) > Brite Hierarchies > Protein families: metabolism > Photosynthesis proteins
  Photosynthesis proteins > Antenna proteins > Phycobilisome - Cyanobacteria, Red alga [OT] > Phycoerythrin (PE)
